MNXR184126: exo-chitinase (non-reducing end)

Reaction: 2 N,N'-diacetylchitobiose (MNXM1106005) = Chitodextrins (MNXM736543) + H2O (WATER)
Not balanced or not checked.
EC numbers: 3.2.1.200 (exo-chitinase (non-reducing end)); 3.2.1.201 (exo-chitinase (reducing end))

The same reaction in each source database:
- ModelSEED rxn41574: H2O + Chitodextrins = 2 Chitobiose
